Organism: Mycobacterium leprae (strain TN)

Sub-pathway: AMP from ADP
Step 1 of 1: Adenylate kinase, gene adk (ML1832), UniProt O33007, EC 2.7.4.3
  AMP + ATP = 2 ADP [RHEA:12973]
  Location: Cytoplasm
  Function: Catalyzes the reversible transfer of the terminal phosphate group between ATP and AMP. Plays an important role in cellular energy homeostasis and in adenine nucleotide metabolism.
  Evidence for the pathway: by sequence model

Pathway: AMP biosynthesis via salvage pathway (purine metabolism) in Mycobacterium leprae (strain TN).
